Caption: Pathway of synthesis of PtdInsP. The reactions examined leading to the formation of PtdInsP starting from PtdOH are depicted. Note that PtdOH, in addition to being conveyed to CDP-DAG, can be channeled to DAG and the Kennedy pathway of phospholipid synthesis. Because this pathway is not examined, it was not included in the figure.
Paper: c-Fos activates and physically interacts with specific enzymes of the pathway of synthesis of polyphosphoinositides. Adolfo R. Alfonso Pecchio, et al. Mol Biol Cell. 2011 Dec 15;22(24):4716-4725. PMC3237616, F1
Pathway figure: Pathway of synthesis of PtdInsP
